RAN (RAN, member RAS oncogene family)
Signalling relations curated in SPIKE. Organism: Homo sapiens.

Member of: Crm1:Ran GTPase:GTP (complex)
Upstream: ABL1 activates (+) RAN by phosphorylation [Colicelli 2010, PMID 20841568] [Daniel 2001, PMID 11420673]
Interacts with: NUTF2 (IP) [PMID 16189514]; RANBP1 (Y2H) [PMID 12649209, 17145710]; RANGAP1 (IP) [PMID 16189514]; RANBP3 (IP) [PMID 16189514]; RCC1 (IP) [PMID 1961752, 16189514]; XPO7 (Y2H) [PMID 17145710]; XPOT (Y2H) [PMID 17145710]; TNPO1 (Y2H) [PMID 10353245, 17145710]; PTMA (IP) [PMID 16189514]; IPO11 (IP) [PMID 16189514]; AR (IP) [PMID 10400640, 16713569]; XPO5 (IP) [PMID 16189514]; ACTB (Y2H) [PMID 17145710]; EIF1AX (IP) [PMID 16189514]; SSRP1 (IP) [PMID 16189514]; KLHL8 (IP) [PMID 16713569]; IPO7 (Y2H) [PMID 17145710]; MBP (IP) [PMID 16713569]; CEP126 (Y2H) [PMID 16169070, 17145710]; CSE1L (Y2H) [PMID 17145710]; CDKN1B (Y2H) [PMID 17145710]; NEFL (Y2H) [PMID 16169070, 17145710]; NSMF (IP) [PMID 16169070, 16713569]; KPNB1 (Y2H) [PMID 17145710]